# COIL (coilin)

Organism: Homo sapiens
Source: PhosphoSitePlus regulatory sites

Modified sites with a known effect (6):
- T122 phosphorylation: QLEEGEEtEPDCKYS | domain Coilin_N | process: cell growth, inhibited | note: Cajal body formation, phosphomutant cell lines show a significant reduction in CB formation compared to wild-type after endogenous coilin knockdown | PMID 21991343
- S184 phosphorylation: NEEAKRKsPKKKEKC | domain Coilin_N | function: intracellular localization | note: S184A mutant localized to nucleolus | PMID 11102515
- S202 phosphorylation: KKAKNPKsPKVQAVK | domain Coilin_N | function: intracellular localization | note: S202A mutant is localized to nucloplasmic coiled bodies, while S202D is localized to intranucleolar domains. Phosphorylation may regulate SnRNP-nucleolar interactions. | PMID 9013710
- S271 phosphorylation: VTLEARNsSEKLPTE | process: cell growth, inhibited | note: Cajal body formation, phosphomutant cell lines show a significant reduction in CB formation compared to wild-type after endogenous coilin knockdown | PMID 21991343
- S272 phosphorylation: TLEARNSsEKLPTEL | process: cell growth, inhibited | note: Cajal body formation, phosphomutant cell lines show a significant reduction in CB formation compared to wild-type after endogenous coilin knockdown | PMID 21991343
- S489 phosphorylation: LELTSSYsPDVSDYK | function: protein degradation; molecular association, regulation; enzymatic activity, inhibited; intracellular localization; activity, inhibited | process: cell cycle regulation; cell growth, inhibited; RNA stability, induced | other binding: RNA (induced) | note: nucleolar accumulation;  not observed during transient expression; Cajal body formation, phosphomutant cell lines show a significant reduction in CB formation compared to wild-type after endogenous coilin knockdown; inhibits coilin RNAse activity | PMID 21991343; 23616925

Protein type: Oxidoreductase
UniProt: P38432
